Candidate Homo sapiens genes, from OCR of the figure and alias matching: TLR4, IL33, IRAK1, IRAK4, TRAF6, MYD88, NLRP3

Caption: Schematic representation of the mechanisms through which quercetin exerts its potential effects in lupus nephritis-induced renal injury progression. Quercetin suppresses IL-33/ST2 signaling pathway, inhibits inflammasome and pyroptosis-related proteins expression, and reduces the secretion of IL-6 and IL-8 cytokines. Abbreviations: IL-33, interleukin-33; ST2, suppression of tumorigenicity-2; TLR4, toll-like receptors 4; IL-1RAcP, IL-1 receptor accessory protein; MyD88, myeloid differentiation primary response protein 88; IRAK, IL-1R-associated kinase; TRAF6, tumor necrosis factor receptor-associated factor 6; IκBα, inhibitor of nuclear factor κBα; NF-κB, nuclear factor-kappa B; GSDMD, gasdermin D; ASC, apoptosis-associated speck-like protein containing a caspase recruitment domain; NLRP3, NOD-like receptor family pyrin domain-containing protein 3; caspase-1, cysteine aspartate-specific proteases-1.
Paper: Quercetin Ameliorates Renal Injury and Pyroptosis in Lupus Nephritis through Inhibiting IL-33/ST2 Pathway In Vitro and In Vivo. Hsin-Yuan Chen, et al. Antioxidants (Basel). 2022 Nov;11(11):2238. PMC9687047, F8
Pathway figure: Quercetin Ameliorates Renal Injury and Pyroptosis in Lupus Nephritis through Inhibiting IL-33/ST2 Pathway In Vitro and In Vivo
